Pathway: nitrate reduction (assimilation)
Organism: Pectobacterium atrosepticum (strain SCRI 1043 / ATCC BAA-672) (Erwinia carotovora subsp. atroseptica)

Class: Nitrogen metabolism

Member: Cytochrome c-552, gene nrfA (ECA1875), UniProt Q6D613, EC 1.7.2.2
  6 Fe(III)-[cytochrome c] + NH4(+) + 2 H2O = 6 Fe(II)-[cytochrome c] + nitrite + 8 H(+) [RHEA:13089]
  Cofactors: Ca(2+), heme c
  Location: Periplasm
  Function: Catalyzes the reduction of nitrite to ammonia, consuming six electrons in the process.
  Evidence for the pathway: by sequence model
